NXF1: pathway-derived functional interactions
Reactome functional interaction network. Organism: Homo sapiens.

NXF1 is acted on by [activation, same complex, shared input] AAAS, NDC1, NUP107, NUP133, NUP153, NUP155, NUP160, NUP188, NUP205, NUP210, NUP214, NUP35, NUP37, NUP42, NUP43, NUP50, NUP54, NUP58, NUP62, NUP85, NUP88, NUP93, NUP98, POM121, POM121C, RAE1, RANBP2, SEC13, SEH1L, TPR.
NXF1 is acted on by [activation] GLE1.
NXF1 is acted on by [catalysis, same complex, shared input] ALYREF, CASC3, CDC40, CHTOP, DHX38, EIF4A3, MAGOH, MAGOHB, NCBP1, NCBP2, POLDIP3, RBM8A, RNPS1, SARNP, SLU7, SRRM1, SRSF1, SRSF11, SRSF2, SRSF3, SRSF4, SRSF5, SRSF6, SRSF7, SRSF9, THOC1, THOC2, THOC3, THOC5, THOC6, THOC7, U2AF1, U2AF1L4, U2AF2, UPF3B, ZC3H11A.
NXF1 is acted on by [catalysis, shared input] DDX39A, DDX39B.
NXF1 is functionally linked, without direction, to [same complex, shared input] SLBP.
NXF1 is functionally linked, without direction, to [same complex] NXT1.
NXF1 is functionally linked, without direction, to [shared input] CPSF1, CPSF2, CPSF3, CPSF4, EIF4E, FIP1L1, SYMPK, WDR33.